Automatic matches of the figure's words to Homo sapiens gene names (unchecked): CSF1R, CCR2, TWIST1, TLR4

Caption: Schematic representation of the molecular interactions following macrophage and cancer cell activation. Arrows indicate that the pathway is increased; blunt-ended lines represent a negative effect on another receptor/pathway
Paper: Canine mammary cancer cells direct macrophages toward an intermediate activation state between M1/M2. Breno C.B. Beirão, et al. BMC Vet Res. 2015;11:151. PMC4502937, F8
Pathway figure: Schematic representation of the molecular interactions following macrophage and cancer cell activation
